Pathway figure: Model of the SiARDP response to abiotic stress in foxtail millet
Paper: An ABA-responsive DRE-binding protein gene from Setaria italica, SiARDP, the target gene of SiAREB, plays a critical role under drought stress. Cong Li, et al. J Exp Bot. 2014 Oct;65(18):5415-5427. PMC4157718, F9

Caption: Model of the SiARDP response to abiotic stress in foxtail millet. SiARDP is regulated by SiAREB transcription factors in the ABA-dependent pathway under drought and high salinity stress. Under cold stress, SiARDP may be involved in the ABA-independent pathway.
